Organism: Homo sapiens

Regulation collected from pathway and interaction resources:
- RAN (GTP-binding nuclear protein Ran) activates [this gene product] [BioGRID, HINT, HPRD, HuRI, SIGNOR, SPIKE; PMID 12138183, 9660920, 17145710]
- MAP3K3 (Mitogen-activated protein kinase kinase kinase 3) acts on [this gene product] [PhosphoPoint, SPIKE; PMID 14743216, 17145710]
- AAAS+AHCTF1+GLE1+NDC1+NUP107+NUP133+NUP153+NUP155+NUP160+NUP188+NUP205+NUP210+NUP214+NUP35+NUP37+NUP42+NUP43+NUP50+NUP54+NUP58+NUP62+NUP85+NUP88+NUP93+NUP98+POM121+RAE1+RANBP2+SEC13+SEH1L+TPR complex activates [this gene product] [SIGNOR; PMID 9660920]
- FOXP3 (Forkhead box protein P3) regulates transcription of [this gene product] [HTRIdb; PMID 20554955]

Intercellular roles and location: intracellular

Target: XPOT
Identifier: O43592
Protein name: Exportin-T